SynGO synapse annotation of Slitrk5
GO-CAM causal activity model. Organism: Mus musculus.
Rationale: Figure 1: TrkB receptors interact and co-localize with Slitrk5 in HEK293T cells. Super resolution imaging of DIV6 striatal neurons, treated with or without BDNF, showed surface-TrkB-receptors colocalized with Slitrk5 in a BDNF-dependent manner. Figure 2: PTPδ and TrkB compete for binding to Slitrk5. Figure 5: Slitrk5 facilitates TrkB receptor recruitment into Rab11-positive compartments. Figure 6: Slitrk5 interacts with Rab11-FIP3 to facilitate TrkB receptor trafficking to Rab11-positive recycling endosomes While co-localization with a PSD marker is not shown, authors inferred from these observations that Slitrk5 is localized to PSD membrane; "Here, we have shown that Slitrk5, a postsynaptic plasma membrane protein containing extracellular LRR domains, interacts under basal conditions with the presynaptic adhesion molecule PTPδ in trans, but in the presence of BDNF, shifts to a cis-interaction with TrkB receptor that mediates its postendocytic recycling, leading to functional resensitization of neurotrophic signaling." Based on the known transmembrane topology of this protein, "integral component of ... membrane" term was selected.. Experimental description: M&M: "Generation of the Slitrk5 -/- mice and genotyping method were described previously (Shmelkov et al., 2010)." antibody: "Rabbit polyclonal anti-Slitrk5 antibody was generated against synthetic peptides (EPREDLLSPVQDADRFYR). Affinity purified anti-Slitrk5 antibody was tested for Western blot and immunoprecipitation. Anti-Slitrk5 antibody recognized ectopically expressed FLAG-tagged Slitrk5 in HEK293T cell lysates (Figure S1A) and specifically detected protein of M.W. ~130 kDa in brain lysates of WT mouse with Western blot analysis but not in those of Slitrk5 -/- mouse (Figure S1B). Anti-Slitrk5 antibody was able to precipitated ectopically expressed FLAG-tagged Slitrk5 (Figure S1C)"
Gene products: Slitrk5

Annotated activities:
1. activity of Slitrk5 [author statement without traceable support, cell-based assay, confocal microscopy, direct assay, immunodetection assay: PMID 26004511]
   occurs in: postsynaptic density membrane [PMID 26004511]